# Pcca, propionyl-Coenzyme A carboxylase, alpha polypeptide (Mus musculus)

Lipid-related gene in the LIPID MAPS Proteome Database (LMP004314). Gene ID 110821. UniProt Q3UGC8.

Synonyms: C79630
Map Location: 14 E5 14 65.99 cM
Cofactor: Note=Biotin. ;
Similarity: Contains ATP-grasp domain.
Similarity: Contains biotin carboxylation domain.
Similarity: Contains biotinyl-binding domain.
GO function: ATP binding (IEA); biotin carboxylase activity (IEA); metal ion binding (IEA); propionyl-CoA carboxylase activity (IMP)
GO component: mitochondrion (IDA)
Domains: ATP-grasp fold; ATP-grasp fold, subdomain 1; ATP-grasp fold, subdomain 2; Biotin carboxylase, C-terminal; Biotin carboxylation domain; Biotin-binding site; Biotin/lipoyl attachment; Carbamoyl-phosphate synthase, large subunit, N-terminal; Carbamoyl-phosphate synthetase large subunit-like, ATP-binding domain; Pre-ATP-grasp domain; Rudiment single hybrid motif; Single hybrid motif